Ffar3 (MGI:MGI:2685324)
GO-CAM causal activity model. Organism: Mus musculus.

Annotated activities:
- Ffar3 acts causally upstream of or within regulation of heart rate by chemical signal (occurs in sympathetic neuron; input propionate) [mutant phenotype: PMID 21518883]
- Ffar3 acts causally upstream of or within positive regulation of action potential (occurs in sympathetic neuron) [mutant phenotype: PMID 21518883]
- Ffar3 acts causally upstream of or within adenylate cyclase-inhibiting G protein-coupled receptor signaling pathway (occurs in sympathetic neuron) [mutant phenotype: PMID 21518883]
- Ffar3 acts causally upstream of or within regulation of heart rate by chemical signal (occurs in sympathetic neuron; input octanoate) [mutant phenotype: PMID 21518883]